# cancer susceptibility candidate protein 1
KEGG ortholog K17580
Symbol: CASC1

Functional classification
  KEGG Orthology (KO) > Brite Hierarchies > Protein families: metabolism > Protein phosphatases and associated proteins
  KEGG Orthology (KO) > Brite Hierarchies > Protein families: signaling and cellular processes > Cilium and associated proteins
  Protein phosphatases and associated proteins > Protein serine/threonine phosphatases > Phosphoprotein phosphatases (PPPs) > Protein phosphatase-1 > PP1-interacting proteins (PIPs)
  Cilium and associated proteins > Motile cilia and associated proteins > Dynein arm

Genes in model organisms
  Homo sapiens (human): DNAI7
  Mus musculus (house mouse): Dnai7
  Drosophila melanogaster (fruit fly): CG15373, CG33286, CG33287
  Caenorhabditis elegans (nematode): K09E2.2
  Rattus norvegicus (rat): Dnai7
  Danio rerio (zebrafish): dnai7

References
  Manenti G et al. A V141L polymorphism of the human LRMP gene is associated with survival of lung cancer patients. Carcinogenesis 27:1386-90 (2006) doi:10.1093/carcin/bgi332
